Gene cluster studied by experiment.
Organism: Blautia hansenii DSM 20583
Genome: NZ_CP022413.2, 515673-529175
Loci: CGC63_RS02540-CGC63_RS02590 (CGC63_02520-CGC63_02570)
Evidence: in vitro assimilation
PMID: 39500763

Genes in order:

CGC63_RS02540, 1-981 (-): transcription factor, LacI,DBD-SUPERFAMILY + 0036955
CGC63_RS02545, 1339-2556 (+): signal transduction protein, SBP_bac_1
CGC63_RS02550, 2651-3535 (+): transporter, TC 3.A.1.1.25
CGC63_RS02555, 3560-4390 (+): transporter, TC 3.A.1.1.41
CGC63_RS02560, 4409-5893 (+): CAZyme, GH32
CGC63_RS02565, 5906-6880 (+): signal transduction protein, PfkB
CGC63_RS02570, 6901-8256 (+): CAZyme, GH91
CGC63_RS02575, 8360-10225 (-): transporter, TC 3.A.1.111.2
CGC63_RS02580, 10215-12038 (-): transporter, TC 3.A.1.111.2
CGC63_RS02585, 12134-12796 (-): signal transduction protein, HATPase_c
CGC63_RS02590, 12805-13503 (-): transcription factor, LytTR,LytTR

Together, these records describe fructo-disaccharide degradation locus of Blautia hansenii DSM 20583 (PUL0753).